T-box(Asp) regulon
Lactobacillus reuteri JCM 1112, RegPrecise 3

Biological process: Amino acid metabolism
Effector: Asp-tRNA
Regulator family: RF00230
Regulog: T-box(Asp) - Lactobacillaceae
Regulator type: RNA regulatory element
Size: 2 genes in 2 operons
Method: comparative genomics reconstruction; positions are relative to the first gene's start codon

Regulated operons:
Operon hisS
  Element: TATAAAAGCATTGAC... at -281 (score 67.8)
  hisS (LAR_1731): Histidyl-tRNA synthetase (EC 6.1.1.21)
Operon aspS
  Element: AATAGCTGTTGATAA... at -233 (score 50.6)
  aspS (LAR_0695): Aspartyl-tRNA synthetase (EC 6.1.1.12)
